Fructose and mannose metabolism in Clostridioides difficile 630
Subsystem of Larocque2014 - Clostridium metabolic network reconstruction (BioModels MODEL1407050000), a genome-scale metabolic model of Clostridioides difficile 630. It holds 26 reactions.

1. 1-phosphofructokinase, EC 2.7.1.56
   ATP + fructose-1-phosphate -> ADP + fructose-1,6-bisphosphate  (cytosol)

2. fructose-bisphosphatase, EC 3.1.3.11
   H2O + fructose-1,6-bisphosphate -> phosphate + D-fructose-6-phosphate  (cytosol)

3. mannose-6-phosphate isomerase, EC 5.3.1.8
   D-mannose 6-phosphate <-> D-fructose-6-phosphate  (cytosol)

4. UTP:D-fructose-6-phosphate 1-phosphotransferase, EC 2.7.1.11
   UTP + D-fructose-6-phosphate -> UDP + fructose-1,6-bisphosphate  (cytosol)

5. D-fructose 1,6-bisphosphate D-glyceraldehyde-3-phosphate-lyase, EC 4.1.2.13
   dihydroxyacetone phosphate + D-glyceraldehyde-3-phosphate <-> fructose-1,6-bisphosphate  (cytosol)

6. CTP:D-fructose-6-phosphate 1-phosphotransferase, EC 2.7.1.11
   D-fructose-6-phosphate + CTP -> CDP + fructose-1,6-bisphosphate  (cytosol)

7. ITP:D-fructose-6-phosphate 1-phosphotransferase, EC 2.7.1.11
   ITP + D-fructose-6-phosphate -> IDP + fructose-1,6-bisphosphate  (cytosol)

8. ATP:D-fructose-6-phosphate 1-phosphotransferase, EC 2.7.1.11
   ATP + D-fructose-6-phosphate -> ADP + fructose-1,6-bisphosphate  (cytosol)

9. sedoheptulose-7-phosphate:D-glyceraldehyde-3-phosphate glyceronetransferase, EC 2.2.1.2
   D-sedoheptulose-7-phosphate + D-glyceraldehyde-3-phosphate <-> D-fructose-6-phosphate + D-erythrose-4-phosphate  (cytosol)

10. sedoheptulose 1,7-bisphosphate D-glyceraldehyde-3-phosphate-lyase, EC 4.1.2.13
   sedoheptulose 1,7-bisphosphate <-> dihydroxyacetone phosphate + D-erythrose-4-phosphate  (cytosol)

11. L-fuculose-1-phosphate lactaldehyde-lyase, EC 4.1.2.17
   L-fuculose 1-phosphate <-> (S)-lactaldehyde + dihydroxyacetone phosphate  (cytosol)

12. ATP:D-hexose 6 phosphotransferase mannose, EC 2.7.1.1
   ATP + alpha-D-mannose -> ADP + D-mannose 6-phosphate  (cytosol)

13. phosphomannomutase, EC 5.4.2.8
   D-mannose 6-phosphate -> alpha-D-mannose 1-phosphate  (cytosol)

14. mannose-1-phosphate guanylyltransferase (GDP), EC 2.7.7.22
   GDP + alpha-D-mannose 1-phosphate <-> phosphate + GDP-alpha-D-mannose  (cytosol)

15. mannose-1-phosphate guanylyltransferase (GTP), EC 2.7.7.13
   GTP + alpha-D-mannose 1-phosphate -> diphosphate + GDP-alpha-D-mannose  (cytosol)

16. ATP:D-hexose 6 phosphotransferase beta galactose, EC 2.7.1.1
   ATP + beta-D-galactose -> ADP + D-galactose 6-phosphate  (cytosol)

17. D-sobitol-6-phosphate:NAD+ 2-oxidoreductase, EC 1.1.1.140
   NAD+ + D-sorbitol-6-phosphate -> NADH + H+ + D-fructose-6-phosphate  (cytosol)

18. ATP:D-hexose 6 phosphotransferase alpha galactose, EC 2.7.1.1
   ATP + alpha-D-galactose -> ADP + D-galactose 6-phosphate  (cytosol)

19. alpha-D-Glucose aldose-ketose-isomerase, EC 5.3.1.5
   alpha-D-glucose <-> D-fructose  (cytosol)

20. ATP:D-fructose 6-phosphotransferase, EC 2.7.1.4
   ATP + D-fructose -> ADP + D-fructose-6-phosphate  (cytosol)

21. sorbitol dehydrogenase, EC 1.1.1.14
   NAD+ + D-sorbitol <-> NADH + H+ + D-fructose  (cytosol)

22. fructose-bisphosphate aldolase, EC 4.1.2.13
   fructose-1-phosphate -> D-glyceraldehyde + dihydroxyacetone phosphate  (cytosol)

23. UTP hexose-1-phosphate uridylyltransferase, EC 2.7.7.10
   UTP + alpha-D-galactose 1-phosphate -> diphosphate + UDP-D-galactose  (cytosol)

24. Fructokinase, EC 2.7.1.4
   ATP + beta-D-fructofuranose -> ADP + D-fructose-6-phosphate  (cytosol)

25. ATP:sedoheptulose-7-phosphate 1-phosphotransferase, EC 2.7.1.11
   ATP + D-sedoheptulose-7-phosphate -> ADP + sedoheptulose 1,7-bisphosphate  (cytosol)

26. mannitol-1-phosphate 5-dehydrogenase, EC 1.1.1.17
   NAD+ + mannitol-1-phosphate -> NADH + H+ + D-fructose-6-phosphate  (cytosol)